Novel strategies of drug resistance reversal in BCSCs
The Breast Cancer Stem Cells Traits and Drug Resistance. Qinghui Zheng, et al. Front Pharmacol. 2020;11:599965. PMC7876385, F4

The novel strategies of drug resistance reversal in BCSCs. These strategies mainly include inhibited proliferation ability (Hh, NF-κB signaling pathway) and self-renewal ability (EMT and Wnt/β-catenin signaling pathway), promoted DNA damage (ROS scavenging system and Mitochondrial metabolism) and apoptosis (Notch and FOXO/FASL/FAS signaling pathway).

Automatic matches of the figure's words to Homo sapiens gene names (unchecked): SHH, DHH, ABCG2, SMO, FADD, SUFU, PTEN, RICTOR, GAN, BCL2, CTNNB1
